ArgR regulon
Lactococcus lactis subsp. cremoris SK11, RegPrecise 3

Biological process: Arginine biosynthesis; Arginine degradation
Effector: Arginine
Regulator family: ArgR
Regulator locus tag: LACR_2324, LACR_0929
Regulog: ArgR - Streptococcaceae
Regulator type: Transcription factor
Regulation mode: repressor, activator
Size: 15 genes in 6 operons
Method: comparative genomics reconstruction; positions are relative to the first gene's start codon

Regulated operons:
Operon arcB-arcD-arcC-arcC
  Sites: AATTTATAAATTTAGTTT at -109 (score 4); AATATTTAAAAATAGAAA at -31 (score 4)
  arcB (LACR_2321): Ornithine carbamoyltransferase (EC 2.1.3.3)
  arcD (LACR_2320): Arginine/ornithine antiporter
  arcC (LACR_2319): Carbamate kinase (EC 2.7.2.2)
  arcC (LACR_2318): Carbamate kinase (EC 2.7.2.2)
Operon argS
  Site: ATAGCATAATTATACCAT at -69 (score 4.7)
  argS (LACR_2323): Arginyl-tRNA synthetase (EC 6.1.1.19)
Operon argG-argH
  Sites: AACGCATATTTATACAAA at -83 (score 4.2); AATGAATAAATATGCTGT at -55 (score 5.1)
  argG (LACR_0125): Argininosuccinate synthase (EC 6.3.4.5)
  argH (LACR_0126): Argininosuccinate lyase (EC 4.3.2.1)
Operon argC-argJ-argD-argB-argF
  Sites: AATGTATAAAAATACAAT at -82 (score 5.8); AGTGTATAAAAATACATA at -32 (score 5.5); AGGGTATAGATATGAAAA at -11 (score 4.3)
  argC (LACR_0856): N-acetyl-gamma-glutamyl-phosphate reductase (EC 1.2.1.38)
  argJ (LACR_0857): Glutamate N-acetyltransferase (EC 2.3.1.35) / N-acetylglutamate synthase (EC 2.3.1.1)
  argD (LACR_0858): Acetylornithine aminotransferase (EC 2.6.1.11)
  argB (LACR_0859): Acetylglutamate kinase (EC 2.7.2.8)
  argF (LACR_0860): Ornithine carbamoyltransferase (EC 2.1.3.3)
Operon artQ-artM
  Sites: AATTAATTTTTATACAAA at -105 (score 4.1); ATATTATAATTATGCTAT at -63 (score 4.7); TTTTTATAAAAATAGAAA at -41 (score 4.5)
  artQ (LACR_1978): Arginine ABC transporter, permease protein
  artM (LACR_1977): Arginine ABC transporter, ATP-binding protein
Operon artP
  Sites: TTTAAATAATTATAAAAT at -95 (score 4.9); ATAAAATAAATATGCAAT at -84 (score 5.1); ATTGTATAATTATACTTA at -43 (score 5.3)
  artP (LACR_0584): Arginine ABC transporter, substrate-binding protein
